Pathway: sucrose metabolism
Organism: Fusobacterium mortiferum

Class: Glycan biosynthesis

Member: Sucrose-6-phosphate hydrolase, UniProt Q09122, EC 3.2.1.26
  Hydrolysis of terminal non-reducing beta-D-fructofuranoside residues in beta-D-fructofuranosides. PMID:1533618
  Evidence for the pathway: experimental (PMID:1533618)
